Causal activity model. Organism: Mus musculus.

1. activity of Cr1l [PMID 20675597]
   is causally upstream of or within complement activation [PMID 20675597] (renal tubular epithelial cells (TECs))

2. activity of Cr1l [PMID 20675597]
   is causally upstream of or within cellular response to hypoxia [PMID 20675597] (renal tubular epithelial cells (TECs))

3. activity of Cfh [PMID 20675597]
   is causally upstream of or within complement activation [PMID 20675597] (renal tubular epithelial cells (TECs))
Other statements:
- Cfh (active in extracellular region) [PMID 20675597]
- Cr1l (active in basolateral plasma membrane) [PMID 20675597]
- Cr1l (active in cell surface) [PMID 20675597]

Gene products: Cfh, Cr1l

Model: Cfh PMID:20675597